MNXR134418: Dihydrodipicolinate reductase (NADPH)

Reaction: H(+) + NADPH + (S)-2,3-dihydrodipicolinate = (S)-2,3,4,5-tetrahydrodipicolinate + NADP(+)
Mass and charge balanced.
Compounds:
- H(+) (MNXM1; mnx:PROTON), H, charge 1, SMILES [H+]
- NADPH (MNXM738702; chebi:57783), C21H26N7O17P3, charge -4, SMILES NC(=O)C1=CN([C@@H]2O[C@H](COP(=O)([O-])OP(=O)([O-])OC[C@H]3O[C@@H](N4C=NC5=C4N=CN=C5N)[C@H](OP(=O)([O-])[O-])[C@@H]3O)[C@@H](O)[C@H]2O)C=CC1
- (S)-2,3-dihydrodipicolinate (MNXM807; chebi:30620), C7H5NO4, charge -2, SMILES O=C([O-])C1=N[C@H](C(=O)[O-])CC=C1
- (S)-2,3,4,5-tetrahydrodipicolinate (MNXM480; chebi:16845), C7H7NO4, charge -2, SMILES O=C([O-])C1=N[C@H](C(=O)[O-])CCC1
- NADP(+) (MNXM5; chebi:58349), C21H25N7O17P3, charge -3, SMILES NC(=O)C1=CC=C[N+]([C@@H]2O[C@H](COP(=O)([O-])OP(=O)([O-])OC[C@H]3O[C@@H](N4C=NC5=C4N=CN=C5N)[C@H](OP(=O)([O-])[O-])[C@@H]3O)[C@@H](O)[C@H]2O)=C1
EC numbers: 1.17.1.8 (4-hydroxy-tetrahydrodipicolinate reductase); 1.3.1.26 (Transferred entry: 1.17.1.8)

The same reaction in each source database:
- BiGG DHDPRy (Dihydrodipicolinate reductase (NADPH)): Nicotinamide adenine dinucleotide phosphate + 2,3,4,5-Tetrahydrodipicolinate = 2,3-Dihydrodipicolinate + H+ + Nicotinamide adenine dinucleotide phosphate - reduced
- BiGG DHPR_h (Dihydrodipicolinate reductase): Nicotinamide adenine dinucleotide phosphate + 2,3,4,5-Tetrahydrodipicolinate = H+ + Nicotinamide adenine dinucleotide phosphate - reduced + 2,3-Dihydrodipicolinate
- SABIO-RK 3915: NADP+ + 2,3,4,5-Tetrahydrodipicolinate = H+ + NADPH + L-2,3-Dihydrodipicolinate
- ModelSEED rxn02929 (2,3,4,5-Tetrahydrodipicolinate:NADP+ oxidoreductase; (S)-2,3,4,5-tetrahydropyridine-2,6-dicarboxylate:NAD(P)+ oxidoreductase; 2,3,4,5-tetrahydrodipicolinate:NAD(P)+ oxidoreductase; R04199; dihydrodipicolinate reductase; dihydrodipicolinate reductase (NADPH); dihydrodipicolinatereductase-NADPH; dihydrodipicolinic acid reductase): NADP + tetrahydrodipicolinate = NADPH + H+ + Dihydrodipicolinate
- ModelSEED rxn27815 ((S)-2,3,4,5-tetrahydropyridine-2,6-dicarboxylate:NAD(P)+ oxidoreductase; 2,3,4,5-Tetrahydrodipicolinate:NADP+ oxidoreductase; 2,3,4,5-tetrahydrodipicolinate:NAD(P)+ oxidoreductase; DIHYDROPICRED-RXN.d.maizeexp.NADP_NADPH; dihydrodipicolinate reductase; dihydrodipicolinate reductase (NADPH); dihydrodipicolinatereductase-NADPH; dihydrodipicolinic acid reductase): NADP + tetrahydrodipicolinate = NADPH + H+ + Dihydrodipicolinate
- VMH DHDPRy: Nicotinamide adenine dinucleotide phosphate - reduced + h + 2,3-Dihydrodipicolinate => Nicotinamide adenine dinucleotide phosphate + 2,3,4,5-Tetrahydrodipicolinate
- VMH DHDPRyr: Nicotinamide adenine dinucleotide phosphate - reduced + h + 2,3-Dihydrodipicolinate => Nicotinamide adenine dinucleotide phosphate + 2,3,4,5-Tetrahydrodipicolinate
